Reaction: toyocamycin phosphate (MNXM13050) + H2O (WATER) = toyocamycin (MNXM727965) + phosphate (MNXM9)
Mass and charge balanced.
Compounds:
- toyocamycin phosphate (MNXM13050; metacycM:CPD-13100), C12H12N5O7P, charge -2, SMILES N#CC1=CN([C@H]2O[C@H](COP(=O)([O-])[O-])[C@@H](O)[C@H]2O)C2=NC=NC(N)=C12
- H2O (WATER; mnx:WATER), H2O, charge 0, SMILES [H]O[H]
- toyocamycin (MNXM727965; chebi:134606), C12H13N5O4, charge 0, SMILES N#CC1=CN([C@@H]2O[C@H](CO)[C@@H](O)[C@H]2O)C2=NC=NC(N)=C12
- phosphate (MNXM9; chebi:43474), HO4P, charge -2, SMILES [H]OP(=O)([O-])[O-]

The same reaction in each source database:
- MetaCyc: toyocamycin phosphate + H2O => toyocamycin + phosphate
- ModelSEED: H2O + toyocamycin phosphate = Phosphate + ahygroscopin-B

Names: toyocamycin phosphate phosphatase; RXN-12154.c
EC numbers: 3.1.3; 3.1.3.-
Source identifiers: MetaCyc RXN-12154, ModelSEED rxn22472
MetaNetX MNXR117379
